Regulon: FadR regulon
Species: Vibrio fischeri ES114
Database: RegPrecise 3
Biological process: Fatty acid degradation
Effector: Palmitoyl-CoA; Oleoyl-CoA
Regulator family: GntR/Others
Regulator locus tag: VF_1633
Regulog: FadR - Vibrionales
Regulator type: Transcription factor
Regulation mode: repressor (activator)
Size: 9 genes in 7 operons
Method: comparative genomics reconstruction; positions are relative to the first gene's start codon

Regulated operons:
- fadL. Site: CAGTGGTCGGATTTGTC at -128 (score 3.2). Genes: fadL (VF_1812): Long-chain fatty acid transport protein.
- fadI-fadJ. Site: TTGAGGTCTGACCACCT at -39 (score 4.3). Genes: fadI (VF_1811): 3-ketoacyl-CoA thiolase (EC 2.3.1.16); fadJ (VF_1810): Enoyl-CoA hydratase (EC 4.2.1.17).
- fadH. Site: TTCTGGTCAGACCACAA at -39 (score 5.4). Genes: fadH (VF_1642): 2,4-dienoyl-CoA reductase [NADPH] (EC 1.3.1.34).
- VC2105. Site: ATGAGGTCTGACCAGAA at -32 (score 4.7). Genes: VC2105 (VF_0811): Thioesterase/thiol ester dehydrase-isomerase.
- fadE2. Site: AACTGGTTAGACCTCTT at -97 (score 5.9). Genes: fadE2 (VF_1932): Acyl-CoA dehydrogenase, short-chain specific (EC 1.3.99.2).
- plsB. Site: AAAAGGTTTGACCAGTT at -95 (score 4.6). Genes: plsB (VF_2443): Glycerol-3-phosphate acyltransferase (EC 2.3.1.15).
- fadB-fadA. Site: AACTGGTCAAACCAGAT at -68 (score 5.6). Genes: fadB (VF_0025): Enoyl-CoA hydratase (EC 4.2.1.17); fadA (VF_0024): 3-ketoacyl-CoA thiolase (EC 2.3.1.16).
